Curated chemical-gene interactions, Comparative Toxicogenomics Database
Organism: Rattus norvegicus

Effects on cell and tissue processes:
- Deferoxamine inhibits the reaction [the compound promotes the reaction [Flutamide results in increased positive regulation of cell death]], in Hepatocytes, Cells, Cultured (PMID 25371773)
- the compound promotes the reaction [Flutamide results in increased positive regulation of cell death], in Hepatocytes, Cells, Cultured (PMID 25371773)

Compound: Fenton's reagent (MeSH C045076)
